# 1,3-beta-galactosyl-N-acetylhexosamine phosphorylase
KEGG ortholog K15533
EC: 2.4.1.211

Functional classification:
- KEGG Orthology (KO) > Not Included in Pathway or Brite > Unclassified: metabolism > Enzymes with EC numbers
- Enzymes > 2. Transferases > 2.4  Glycosyltransferases > 2.4.1  Hexosyltransferases > 2.4.1.211  1,3-beta-galactosyl-N-acetylhexosamine phosphorylase

Cross-references:
- GO: 0050500

References:
- Nakajima M et al. Characterization of three beta-galactoside phosphorylases from Clostridium phytofermentans: discovery of d-galactosyl-beta1->4-l-rhamnose phosphorylase. J Biol Chem 284:19220-7 (2009) PMID:19491100
